How Influenza Virus Uses Host Cell Pathways during Uncoating
How Influenza Virus Uses Host Cell Pathways during Uncoating. Etori Aguiar Moreira, et al. Cells. 2021 Jul;10(7):1722. PMC8305448, F2

Overview of the IAV replication cycle. The influenza virus life cycle can be divided into several stages: (1) Virus binding to the target cell. HA binds to sialic acid found on the surface of the host cell’s membrane. (2) Entry into the host cell: a clathrin-mediated endocytosis or macropinocytosis takes place. Early endosome containing viruses is transported by dynein along microtubules to the perinuclear region close to the microtubule-organizing center (MTOC). (3) Fusion of the virus envelope with the endosomal membrane. Acidification increases progressively from endocytic vesicles to late endosomes and induces a HA conformational change to a fusion-competent state. M2, an acid-activated viral ion channel, is required for efficient viral envelope fusion with the endosomal membrane and nucleocapsid release. (4) Uncoating of the virus capsid by disassembly of the M1 proteins and release of the viral ribonucleoproteins (vRNPs) to the cytosol. (5) Entry of vRNPs into the nucleus by an active nuclear import pathway. (6) Transcription and replication of the viral genome. The IAV genome is composed of negative-sense strand RNAs. The genome is first converted into positive-sense RNAs, forming complementary ribonucleoprotein (cRNP) complexes, that serve as templates to produce viral RNAs. The transcription of the vRNA generates mature viral messenger RNAs (mRNAs) that have a 5′ methylated cap and a poly(A) tail. (7) Viral protein translation occurs by free ribosomes or ribosomes on the rough endoplasmic reticulum. Some of these proteins enter the nucleus where they assemble with viral RNAs. (8) Export of the vRNPs from the nucleus. vRNPs are exported out of the nucleus via the CRM1 dependent pathway through the nuclear pores. (9) Transport of viral components, assembly and budding at the host cell plasma membrane. Viral glycoproteins, HA and NA, associate with lipid rafts, membrane microdomains comprised of densely packed cholesterol and sphingolipids. vRNP complexes are transported as sub-bundles on Rab11 to recycling endosomes close to ER exit sites toward the plasma membrane and are incorporated as a complex of eight different vRNPs into budding viruses. Finally, the plasma membrane containing the viral structural proteins at the assembly site bends releasing infectious virus into the extracellular environment.
